MNXR123252: S-2-hydroxyglutarate oxidase

Reaction: 2-oxoglutarate (MNXM1368744) + H2O2 (MNXM732620) = (S)-2-hydroxyglutarate (MNXM733231) + O2 (MNXM735438)
Mass and charge balanced.
Compounds:
- 2-oxoglutarate (MNXM1368744; chebi:16810), C5H4O5, charge -2, SMILES O=C([O-])CCC(=O)C(=O)[O-]
- H2O2 (MNXM732620; chebi:16240), H2O2, charge 0, SMILES [H]OO[H]
- (S)-2-hydroxyglutarate (MNXM733231; chebi:16782), C5H6O5, charge -2, SMILES O=C([O-])CC[C@H](O)C(=O)[O-]
- O2 (MNXM735438; chebi:15379), O2, charge 0, SMILES O=O
EC numbers: 1.1.3.15 ((S)-2-hydroxy-acid oxidase); 1.1.3.M4

The same reaction in each source database:
- BiGG SHGO (S-2-hydroxyglutarate oxidase): 2-Oxoglutarate + Hydrogen peroxide = O2 O2 + (S)-2-Hydroxyglutarate
- MetaCyc RXN0-5364: (S)-2-hydroxyglutarate + dioxygen => 2-oxoglutarate + hydrogen peroxide
- Rhea 27662: (S)-2-hydroxyglutarate + O2 = 2-oxoglutarate + H2O2
- SABIO-RK 15062: O2 + (S)-2-Hydroxyglutarate = H2O2 + 2-Oxoglutarate
- ModelSEED rxn26313 (RXN0-5364.c): O2 + (S)-2-Hydroxyglutarate = 2-Oxoglutarate + H2O2
- ModelSEED rxn37814 (RXN0-5364.d): O2 + (S)-2-Hydroxyglutarate = 2-Oxoglutarate + H2O2
